Pathway: rifamycin B biosynthesis
Organism: Amycolatopsis mediterranei (strain S699) (Nocardia mediterranei)

Class: Antibiotic biosynthesis

Member: 27-O-demethylrifamycin SV methyltransferase, gene RAM_03320, UniProt G0FUS0, EC 2.1.1.315
  27-O-demethylrifamycin SV + S-adenosyl-L-methionine = rifamycin SV + S-adenosyl-L-homocysteine + H(+) [RHEA:44740] PMID:12623077
  Regulation: Slightly inhibited by Ca(2+) and Mg(2+). Strongly inhibited by Zn(2+), Ni(2+) and Co(2+).
  Function: Catalyzes the methylation of 27-O-demethylrifamycin SV (DMRSV) to rifamycin SV.
  Evidence for the pathway: experimental (PMID:12623077)
Member: Proansamycin X synthase, gene rifF (RAM_03180), UniProt O52547, EC 4.4.1.-
  Function: Catalyzes the release of the completed linear polyketide from the rif PKS by forming an intramolecular amide bond, in this way terminating polyketide assembly and forming the macrocyclic compound proansamycin X, an intermediate in the rifamycin B biosynthesis.
Member: 3-amino-5-hydroxybenzoate synthase, gene rifK (RAM_03205), UniProt O52552, EC 4.2.1.144, 2.6.1.-
  5-deoxy-5-amino-3-dehydroshikimate = 3-amino-5-hydroxybenzoate + H2O + H(+) [RHEA:35771] PMID:21081954, PMID:9497318
  UDP-3-oxo-alpha-D-glucose + L-glutamine = UDP-alpha-D-kanosamine + 2-oxoglutaramate [RHEA:35775] PMID:21081954
  Cofactors: pyridoxal 5'-phosphate
  Regulation: AHBA synthase activity is activated by 3-deoxy-D-arabinoheptulosonic acid 7-phosphate (DAHP), an intermediate in the shikimate pathway, and is irreversibly inhibited by gabaculine (5-amino-1,3-cyclohexadiene-1-carboxylate).
  Function: Catalyzes the dehydration and aromatization of 5-amino-5-deoxy-3-dehydroshikimate (aminoDHS) to 3-amino-5-hydroxybenzoate (AHBA), a compound that then serves as the starter unit for the assembly of a polyketide during the biosynthesis of rifamycin B and other ansamycin antibiotics. Cannot utilize 5-deoxy-5-amino-3-dehydroquinate (aminoDHQ), 5-deoxy-5-aminoshikimate (aminoSA), quinate, 3-dehydroquinate, or 3-dehydroshikimate (DHS) as substrate.
  Function: In a complex with RifL, RifK may have a second function in the AHBA pathway, acting as a transaminase introducing the nitrogen into the first pathway intermediate, UDP-3-keto-D-glucose, to give UDP-kanosamine. Appears to use glutamine as the nitrogen donor; NH(4)(+) or asparagine are 30% less effective as nitrogen donors and neither glutamate nor aspartate show activity.
  Evidence for the pathway: experimental (PMID:21081954)
Member: Putative UDP-kanosamine synthase oxidoreductase subunit, gene rifL (RAM_03210), UniProt Q7BUE1, EC 1.1.1.-
  UDP-alpha-D-glucose + NAD(+) = UDP-3-oxo-alpha-D-glucose + NADH + H(+) [RHEA:35755]
  Evidence for the pathway: experimental (PMID:21081954)
Member: Kanosamine kinase, gene rifN (AMES_0628), UniProt G0FS68, EC 2.7.1.179
  kanosamine + ATP = D-kanosamine 6-phosphate + ADP + H(+) [RHEA:35751] PMID:12207505
  Regulation: Inhibited by Zn(2+), Cu(2+), and Fe(2+).
